MPS I - Hurler syndrome (CS/DS degradation)

Organism: Homo sapiens
Source: Reactome R-HSA-9953038

Mucopolysaccharidosis I (MPS I, Hurler syndrome, Hurler's disease, gargoylism, Scheie, Hirler-Scheie syndrome; MIM:607014, 607015 and 607016) is an autosomal recessive genetic disorder where there is a deficiency of alpha-L iduronidase (IDUA, MIM:252800), a glycosidase that removes non-reducing terminal alpha-L-iduronide residues during the lysosomal degradation of the glycosaminoglycans heparan sulphate and dermatan sulphate (McKusick 1959). In 1992, Scott and colleagues were able to clone and purify the gene that encodes this enzyme, IDUA, demonstrating that it spans approximately 19 kb and contains 14 exons (Scott et al. 1992).
Hurler syndrome is named after a German paediatrician Gertrud Hurler (1919, no reference available). The result is build up of heparan sulfate and dermatan sulfate in the body and increased urinary excretion of these GAGs. Symptoms and signs include hepatosplenomegaly, dwarfism, unique facial features, corneal clouding, retinopathy, progressive mental retardation appears during childhood and early death can occur due to organ damage (Campos & Monaga 2012). MPS I is divided into three subtypes, ranging from severe to mild phenotypes; Mucopolysaccharidosis type IH (MPSIH, Hurler syndrome, MIM:607014), mucopolysaccharidosis type IH/S (MPSIH/S, HurlerScheie syndrome, MIM: 607015) and mucopolysaccharidosis type IS (MPSIS, Scheie syndrome, MIM: 607016) respectively (McKusick 1972).
References, PMID: 13629198, 1505961, 4112371, 22527994

Parent pathway: Mucopolysaccharidoses

Steps:

Step 1. Defective IDUA does not hydrolyse the unsulfated alpha-L-iduronosidic link in DS
Failed reaction: it does not take place, and no products form. Normal inputs: H2O + IdoA-GalNAc(4S)-GlcA-Gal-Gal-Xyl
Takes place in: lysosomal lumen
Defective catalyst: IDUA mutants, lacking its normal L-iduronidase activity (EC 3.2.1.76)
Absence of alpha-L-iduronidase (IDUA, MIM:252800), the enzyme responsible for the removal of non-reducing terminal alpha-L-iduronide (Lido) residues during the lysosomal degradation of heparan sulphate (HS) and dermatan sulfate (DS) is the cause of MPS I disorders (MIM:607014). The nonsense mutations, W402X and Q70X and the rarer P553R account for approximately 50% of all MPS I alleles in patients with predominantly European origins (Scott et al. 1992, Bunge et al. 1994, Scott et al. 1992b). There are, however, considerable differences in the frequency of these mutations in patients from Norway and Finland when compared with other Eurpoean countries. In Scandinavia, W402X and Q70X account for 17% and 62% of the MPSI alleles, respectively, while in the other European countries W402X is about 2.5 times more frequent (48%) than Q70X (19%).
Where:
  IdoA-GalNAc(4S)-GlcA-Gal-Gal-Xyl = beta-D-IdopA-(1->3)-beta-D-GalpNAc4S-(1->4)-beta-D-GlcpA-(1->3)-beta-D-Galp-(1->3)-beta-D-Galp-(1->4)-beta-D-Xylp
  IDUA mutants = any of IDUA P553R, IDUA Q70*, IDUA W402*
References, PMID: 7951228, 1301196, 1301941

Genes (1): IDUA